One subsystem of Berzins2022 - Crypthecodinium cohnii medium scale model (BioModels MODEL2112300001), a genome-scale metabolic model of Crypthecodinium cohnii: 2 reactions.

reaction | equation | compartment | EC | gene rule | PMID
Methanethiol:oxygen oxidoreductase | H2O + Oxygen + Methanethiol ⇌ Hydrogen peroxide + Formaldehyde + Hydrogen sulfide | cytoplasm | 1.8.3.4 | - | -
O3-acetyl-L-serine:hydrogen-sulfide 2-amino-2-carboxyethyltransferase;[m] | Hydrogen sulfide + O-Acetyl-L-serine ⇌ Acetate + L-Cysteine | cytoplasm | 2.5.1.47, 2.5.1.65 | - | -

Subsystem: Sulfur metabolism